# EGFR family
Organism: Homo sapiens
Source: ICELLNET complex, subfamily

Members (18):
1. ANG, AREG, BTC, DCN, EFEMP1, EFNB1, EGF, EGFR, EPGN, ERBB2, ERBB3, ERBB4, EREG, HBEGF, L1CAM, MIF, SPINK1, TGFA